# glycosaminoglycan degradation locus of Vibrio cholerae (PUL0579)

Experimentally studied polysaccharide utilization locus (dbCAN-PUL).
Substrate: glycosaminoglycan
Direction: degradation
Organism: Vibrio cholerae
Genome: NC_002505.1, 1058502-1062895
Loci: VC_RS04905-VC_RS04915
Evidence: microarray, qRT-PCR, Western Blot, immunoprecipitation
PMID: 21488982
CAZyme families: CE9
Paper: Two gene clusters co-ordinate for a functional N-acetylglucosamine catabolic pathway in Vibrio cholerae. 21488982, Mol Microbiol. 2011 Jun;80(6):1549-60. doi: 10.1111/j.1365-2958.2011.07664.x. Epub 2011 May 5.

Pathogenic microorganisms like Vibrio cholerae are capable of adapting to diverse living conditions, especially when they transit from their environmental reservoirs to human host. V. cholerae attaches to N-acetylglucosamine (GlcNAc) residues in glycoproteins and lipids present in the intestinal epithelium and chitinous surface of zoo-phytoplanktons in the aquatic environment for its survival and colonization. GlcNAc utilization thus appears to be important for the pathogen to reach sufficient titres in the intestine for producing clinical symptoms of cholera. We report here the involvement of a second cluster of genes working in combination with the classical genes of GlcNAc catabolism, suggesting the occurrence of a novel variant of the process of biochemical conversion of GlcNAc to Fructose-6-phosphate as has been described in other organisms. Colonization was severely attenuated in mutants that were incapable of utilizing GlcNAc. It was also shown that N-acetylglucosamine specific repressor (NagC) performs a dual role - while the classical GlcNAc catabolic genes are under its negative control, the genes belonging to the second cluster are positively regulated by it. Further application of tandem affinity purification to NagC revealed its interaction with a novel partner. Our results provide a genetic program that probably enables V. cholerae to successfully utilize amino - sugars and also highlights a new mode of transcriptional regulation, not described in this organism.

Genes in order:

VC_RS04905, 1-1215 (-): transcription factor, MarR,DBD-SUPERFAMILY + 0040517
VC_RS04910 (nagA), 1218-2354 (-): CAZyme, CE9
VC_RS04915, 2823-4394 (+): transporter, TC 4.A.1.1.2